mancozeb
Thalassoma pavo, Comparative Toxicogenomics Database, MeSH C013099

Mancozeb results in increased expression of mRNA:
- HCRTR1 (PMID 29673962)
- HSP90AB1 (PMID 28330765)

Mancozeb results in increased expression of protein modified form:
- CREB1 (PMID 28330765)

Mancozeb results in increased expression of protein:
- HCRTR1 (PMID 29673962)

Effects on cell and tissue processes:
- mancozeb results in decreased exploration behavior (PMID 28330765)
- mancozeb results in decreased locomotory behavior (PMID 28330765)
- mancozeb results in increased negative regulation of feeding behavior (PMID 29673962)
- mancozeb results in increased phototropism (PMID 28330765)
- mancozeb results in increased positive regulation of neuron death, in Diencephalon (PMID 29673962)
